MNXR112905: malonate carboxy-lyase (biotin-independent/biotin-dependent)

Reaction: CO2 (MNXM13) + acetate (MNXM26) = H(+) (MNXM1) + malonate (MNXM730881)
Mass and charge balanced.
Compounds:
- CO2 (MNXM13; chebi:16526), CO2, charge 0, SMILES O=C=O
- acetate (MNXM26; chebi:30089), C2H3O2, charge -1, SMILES CC(=O)[O-]
- H(+) (MNXM1; mnx:PROTON), H, charge 1, SMILES [H+]
- malonate (MNXM730881; chebi:15792), C3H2O4, charge -2, SMILES O=C([O-])CC(=O)[O-]
EC numbers: 4.1.1.88 (biotin-independent malonate decarboxylase); 4.1.1.89 (Transferred entry: 7.2.4.4)

The same reaction in each source database:
- KEGG R09483 (malonate carboxy-lyase (biotin-independent/biotin-dependent)): Malonate <=> Acetate + CO2
- MetaCyc RXN-19735: malonate + H+ => acetate + CO2
- Rhea 25896: malonate + H(+) = acetate + CO2
- ModelSEED rxn12206 (malonate carboxy-lyase (biotin-independent/biotin-dependent); MDC; R09483; biotin-independent malonate decarboxylase; malonate carboxy-lyase (biotin-independent); malonate decarboxylase; malonate decarboxylase (ambiguous); malonate decarboxylase (without biotin)): H+ + Malonate = CO2 + Acetate
- VMH MALDC: h + Malonate => Carbon dioxide + Acetate
